Transcription factor: LMO2 (LIM domain only 2)
Species: Homo sapiens
Database: OmniPath curated transcription factor targets

Targets, with the resources that list them (10):
- ANGPT2 (angiopoietin 2): CollecTRI, ExTRI, SIGNOR, TRRUST; PMID 22792348
- CDH1 (cadherin 1): CollecTRI, TRRUST; PMID 17167821
- ELK1 (ETS transcription factor ELK1): CollecTRI, TRRUST; PMID 22517897
- ERG (ETS transcription factor ERG): CollecTRI, NTNU.Curated, SIGNOR, TRRUST; PMID 20676125, 21536859
- FGF2 (fibroblast growth factor 2): CollecTRI, TRRUST; PMID 20955387
- GYPA (glycophorin A (MNS blood group)): CollecTRI, ExTRI, TRRUST; PMID 14749362, 18844071
- LEF1 (lymphoid enhancer binding factor 1): CollecTRI, TRRUST; PMID 22517897
- LYL1 (LYL1 basic helix-loop-helix family member): CollecTRI, TRRUST; PMID 19608273
- NFATC1 (nuclear factor of activated T cells 1): CollecTRI, TRRUST; PMID 22517897
- ZEB1 (zinc finger E-box binding homeobox 1): CollecTRI, ExTRI, NTNU.Curated, TRRUST; PMID 20731704
